Curated chemical-gene interactions, Comparative Toxicogenomics Database
Organism: Rattus norvegicus

Effects on cell and tissue processes:
- the compound results in increased lipid catabolic process, in Adipocytes (PMID 16395657)

Compound: cirsimarin (MeSH C107783)
